YNCF0005C (SGD:S000006564)
Organism: Saccharomyces cerevisiae S288C
Type: Gene Ontology causal activity model

Annotated activities:
- YNCF0005C acts in translational elongation [curator inference: PMID 9023104]
- YNCF0005C has ribosome binding [direct assay: PMID 10024171]
- YNCF0005C has triplet codon-amino acid adaptor activity [match to sequence model: PMID 9023104]
Other statements:
- YNCF0005C (located in cytosol) [curator inference: PMID 9023104]